Crosstalk between Oxidative Stress and Exosomes
Crosstalk between Oxidative Stress and Exosomes. Wenjun Zhang, et al. Oxid Med Cell Longev. 2022;2022:3553617. PMC9448575, F3

The main mechanisms responsible for the efficacy of exosomes secreted by cancer cells in promoting tumor metastasis and chemoresistance. ① Exosomes secreted from cancer cells deliver SMAD3 mRNA and protein to circulating tumor cells, causing an increase in intracellular ROS due to the upregulation of SMAD3. Finally, the adhesion of circulating tumor cells improves, and circulating tumor cell seeding becomes easier. ② Administration of exosomes derived from cancer cells increases EGFR levels and activates the PI3K/ATK pathway, thereby making cancer cells mobile and able to migrate from the primary carcinoma to the circulatory system due to the downregulation of cell adhesion. ③, ④, ⑤ Exosomes derived from chemoresistant cancer cells decrease ROS levels in recipient cells, making chemosensitive cancer cells chemoresistant through different pathways. ③ Exosomes deliver miR4443 to recipient cells. ④ Exosomes upregulate the expression of SOD2 and CAT in recipient cells. ⑤ Exosomes enhance the expression of Nrf2, followed by upregulation of GSH, thereby benefiting from the delivery of pGSN. ⑥ IFN-γ can activate JAK/STAT signaling by phosphorylating STAT1. Exosomes induce CD8+ T cells, which can secrete IFN-γ, causing apoptosis in the tumor microenvironment and upregulating GSH via inhibiting of JAK/STAT signaling. ROS: reactive oxygen species; EGFR: epidermal growth factor receptor; SMAD3: SMAD family member 3; PI3K/AKT: phosphoinositide 3-kinase/AKT; SOD2: superoxide dismutase 2; p-STAT1: phosphorylated signal transducer and activator of transcription 1; GSH: glutathione; CAT: catalase; pGSN: plasma gelsolin; Nrf2: nuclear factor erythroid-2-related factor 2; JAT/STAT: Janus kinase/signal transducer and activator of transcription.

Candidate Homo sapiens genes, from OCR of the figure and alias matching: SMAD3, EGFR, MIR4443, SOD2, CAT
Candidate Mus musculus genes, from OCR of the figure and alias matching: Smad3, Egfr, Sod2, Cat
